MRNA capping in African swine fever virus (isolate Pig/Kenya/KEN-50/1950) (ASFV)

Class: mRNA processing

Member: mRNA-capping enzyme, gene Ken-113, UniProt P0C995, EC 3.6.1.74, 2.7.7.50, 2.1.1.56
  a 5'-end triphospho-ribonucleoside in mRNA + H2O => a 5'-end diphospho-ribonucleoside in mRNA + phosphate + H(+) [RHEA:67004]
  a 5'-end diphospho-ribonucleoside in mRNA + GTP + H(+) = a 5'-end (5'-triphosphoguanosine)-ribonucleoside in mRNA + diphosphate [RHEA:67012]
  a 5'-end (5'-triphosphoguanosine)-ribonucleoside in mRNA + S-adenosyl-L-methionine = a 5'-end (N(7)-methyl 5'-triphosphoguanosine)-ribonucleoside in mRNA + S-adenosyl-L-homocysteine [RHEA:67008]
  Location: Virion
